EC 2.1.1.205: tRNA (cytidine(32)/guanosine(34)-2'-O)-methyltransferase

Class: Transferases (EC 2.-.-.-) > Transferring one-carbon groups (EC 2.1.-.-) > Methyltransferases (EC 2.1.1.-)
Reaction catalysed:
- cytidine(32)/guanosine(34) in tRNA + 2 S-adenosyl-L-methionine = 2'-O-methylcytidine(32)/2'-O-methylguanosine(34) in tRNA + 2 S-adenosyl-L-homocysteine + 2 H(+)
Rhea reactions: cytidine(32)/guanosine(34) in tRNA + 2 S-adenosyl-L-methionine = 2'-O-methylcytidine(32)/2'-O-methylguanosine(34) in tRNA + 2 S-adenosyl-L-homocysteine + 2 H(+) (RHEA:42396)
Comments:
- The enzyme from Saccharomyces cerevisiae catalyzes the formation of 2'-O-methylnucleotides at positions 32 and 34 of the yeast tRNA(Phe), tRNA(Trp) and, possibly, tRNA(Leu).

Swiss-Prot proteins (6 in 6 organisms):
- Caenorhabditis elegans: R74.7 (Q22031)
- Dictyostelium discoideum (Social amoeba): fsjA (Q54VA8)
- Homo sapiens (Human): FTSJ1 (Q9UET6)
- Mus musculus (Mouse): Ftsj1 (Q8CBC7)
- Saccharomyces cerevisiae (strain ATCC 204508 / S288c) (Baker's yeast): TRM7 (P38238)
- Schizosaccharomyces pombe (strain 972 / ATCC 24843) (Fission yeast): trm7 (O36015)
